MNXR195601: Uracil exchange

Reaction: uracil (MNXM1368456) [side 1] = uracil (MNXM1368456) [side 2]
Mass and charge balanced. Transport between compartments.
Compounds:
- uracil (MNXM1368456; chebi:17568), C4H4N2O2, charge 0, SMILES O=C1C=CNC(=O)N1

The same reaction in each source database:
- BiGG EX_ura_e (Uracil exchange): Uracil [model boundary] = Uracil [extracellular]
- BiGG URAt (Uracil transport via facilated diffusion): Uracil [cytosol] = Uracil [extracellular]
- BiGG URAtex (Uracil transport via diffusion (extracellular to periplasm)): Uracil [periplasm] = Uracil [extracellular]
- BiGG URAtpp (Uracil export via facillitated diffusion (periplasm)): Uracil [periplasm] = Uracil [cytosol]
- MetaCyc TRANS-RXN0-560: uracil [inside] => uracil [outside]
- Rhea 69404: uracil(in) = uracil(out)
- SABIO-RK 12300: Uracil [inside] <=> Uracil [outside]
- VMH URAt: uracil [extracellular] => uracil [cytosol]
- VMH URAtex: uracil [extracellular] => uracil [periplasm]
